Mechanism by which eucalyptol protects APAP induced liver injury
The Essential Oils and Eucalyptol From Artemisia vulgaris L. Prevent Acetaminophen-Induced Liver Injury by Activating Nrf2–Keap1 and Enhancing APAP Clearance Through Non-Toxic Metabolic Pathway. Zhihui Jiang, et al. Front Pharmacol. 2019;10:782. PMC6669816, F8

Possible Homo sapiens genes, matched automatically to the figure's text: CYP2E1, KEAP1, CAT, APP
